Fatty acid biosynthesis in Cuphea lanceolata (Cigar flower)

Class: Lipid metabolism

Member: Acyl carrier protein 4, chloroplastic, gene ACL1, UniProt P52414
  Location: Plastid, chloroplast
  Function: Carrier of the growing fatty acid chain in fatty acid biosynthesis.
Member: Acyl carrier protein 1, chloroplastic, gene ACL1.1, UniProt P52411
  Location: Plastid, chloroplast
  Function: Carrier of the growing fatty acid chain in fatty acid biosynthesis.
Member: Acyl carrier protein 2, chloroplastic, gene ACL1.2, UniProt P52412
  Location: Plastid, chloroplast
  Function: Carrier of the growing fatty acid chain in fatty acid biosynthesis.
Member: Acyl carrier protein 3, chloroplastic, gene ACL1.3, UniProt P52413
  Location: Plastid, chloroplast
  Function: Carrier of the growing fatty acid chain in fatty acid biosynthesis.
Member: 3-oxoacyl-[acyl-carrier-protein] reductase, chloroplastic, gene CLKR27, UniProt P28643, EC 1.1.1.100
  a (3R)-hydroxyacyl-[ACP] + NADP(+) = a 3-oxoacyl-[ACP] + NADPH + H(+) [RHEA:17397]
  Location: Plastid, chloroplast. Plastid
